Pathway engineering has been used to either decouple or couple microbial production to balance cell growth and product synthesis
Balancing Cell Growth and Product Synthesis for Efficient Microbial Cell Factories. Linxia Liu, et al. Adv Sci (Weinh). 2025 Oct;12(40). PMC12561436, F2

Pathway engineering has been used to either decouple or couple microbial production to balance cell growth and product synthesis. A) Growth‐decoupled production of PN by deletion of pdxH and introduction of heterologous pdxST in E. coli. Adapted with permission.[ 32 ] Copyright 2023, Springer Nature. B) A pyruvate‐driven metabolic scenario for growth‐coupled microbial production. Adapted with permission.[ 33 ] Copyright 2019, Elsevier. C) A growth‐coupled mechanism for high‐yield production of β‐arbutin from glycerol in E. coli. Adapted with permission.[ 34 ] Copyright 2023, Elsevier. D) Growth‐coupled bioconversion of levulinic acid to butanone based on the metabolic node acetyl‐CoA by preventing native acetate incorporation (ΔackA, Δpta, Δacs). Adapted with permission.[ 35 ] Copyright 2019, Elsevier. E) Overview of the coupling between TCA cycle and L‐isoleucine biosynthesis. Adapted with permission.[ 36 ] Copyright 2024, Elsevier. Red font shows the deletion of the key enzymes. The metabolites in the red boxes represent key nodes for coupling or uncoupling. Red crosses indicate the disruption of metabolic pathways. The gray solid lines indicate reaction blockages due to gene knockouts. PNP, pyridoxine 5′‐phosphate; PLP, pyridoxal 5′‐phosphate; PN, pyridoxine; GAP, glycerol 3‐phosphate; DHAP, glycerone phosphate; PEP, phosphoenolpyruvate; PYR, pyruvate; G6P, glucose 6‐phosphate; F6P, Fructose‐6‐phosphate; 6PGL, 6‐Phosphogluconolactone; 6PG, 6‐Phosphogluconic acid; X5P, Xylulose 5‐phosphate; Ru5P, Ribulose 5‐phosphate; R5P, Ribose 5‐phosphate; E4P, Erythrose 4‐phosphate; Mal, malate; OAA, Oxaloacetate; OSH, O‐succinyl‐L‐homoserine; Ile, L‐isoleucine; α‐KB, α‐ketobutyrate. PdxH, PNP oxidase; PdxST, PLP synthase PdxS and glutamine aminotransferase PdxT; Zwf, glucose 6‐phosphate dehydrogenase; PykAF, pyruvate kinases; TktA, transketolase I; GldA, glycerol dehydrogenase; DhaKLM, phosphoenolpyruvate (PEP)‐dependent dihydroxyacetone kinase; TrpED, anthranilate synthase; MaeB, malate dehydrogenase; FadB, 3‐hydroxyacyl‐CoA dehydrogenase; AtoDA, acetoacetyl‐CoA transferase; AckA, acetate kinase; Pta, phosphate acetyltransferase; Acs, acetyl‐CoA synthetase. AceA, isocitrate lyase; MetAG189C, feedback‐resistant homoserine O‐succinyltransferase; MetBM, cystathionine γ‐synthase mutant
